Compound: Tetraconazole
KEGG compound C18490

Properties
* Formula: C13H11Cl2F4N3O
* Exact mass: 371.0215
* Mol weight: 372.14

Classification
* Pesticides > Pesticides > Fungicides > Conazole fungicides

Cross-references
* CAS: 112281-77-3
* PubChem: 124489164
